UMP biosynthesis via de novo pathway in Streptomyces griseus subsp. griseus (strain JCM 4626 / CBS 651.72 / NBRC 13350 / KCC S-0626 / ISP 5235)

Class: Pyrimidine metabolism

Sub-pathway: (S)-dihydroorotate from bicarbonate
Step 1 of 3: Carbamoyl phosphate synthase large chain, gene carB (SGR_6051), UniProt B1W463, EC 6.3.4.16, 6.3.5.5
  hydrogencarbonate + L-glutamine + 2 ATP + H2O = carbamoyl phosphate + L-glutamate + 2 ADP + phosphate + 2 H(+) [RHEA:18633]
  hydrogencarbonate + NH4(+) + 2 ATP = carbamoyl phosphate + 2 ADP + phosphate + 2 H(+) [RHEA:18029]
  Cofactors: Mg(2+), Mn(2+)
  Evidence for the pathway: by sequence model
Step 2 of 3: Aspartate carbamoyltransferase catalytic subunit, gene pyrB (SGR_6047), UniProt B1W459, EC 2.1.3.2
  carbamoyl phosphate + L-aspartate = N-carbamoyl-L-aspartate + phosphate + H(+) [RHEA:20013]
  Evidence for the pathway: by sequence model

Sub-pathway: orotate from (S)-dihydroorotate (quinone route)
Step 1 of 1: Dihydroorotate dehydrogenase (quinone), gene pyrD (SGR_6052), UniProt B1W464, EC 1.3.5.2
  (S)-dihydroorotate + a quinone = orotate + a quinol [RHEA:30187]
  Cofactors: FMN
  Location: Cell membrane; Peripheral membrane protein
  Evidence for the pathway: by sequence model
